Pathway: N(7)-methylguanine-tRNA biosynthesis
Organism: Bacillus cereus (strain G9842)

Class: tRNA modification

Member: tRNA (guanine-N(7)-)-methyltransferase, gene trmB (BCG9842_B0425), UniProt B7IKW6, EC 2.1.1.33
  guanosine(46) in tRNA + S-adenosyl-L-methionine = N(7)-methylguanosine(46) in tRNA + S-adenosyl-L-homocysteine [RHEA:42708]
  Function: Catalyzes the formation of N(7)-methylguanine at position 46 (m7G46) in tRNA.
  Evidence for the pathway: by sequence model
